Text mining of the figure suggests these Homo sapiens genes: CXCL10, CXCL11, IFNA2, IFNB1, IFNA13, IFNAR1, CXCL9, IKBKB, IL15, IL12B, CCL3, TNF, IL1B

Caption: Data sets were analyzed through the use of QIAGEN's Ingenuity® Pathway Analysis (IPA®, QIAGEN Redwood City, CA, USA www.qiagen.com/ingenuity). Network analysis included direct and indirect relationships with disease functions and selected genes differentially expressed between MDMs infected with HIV-1 pre-treated with estrogen or progesterone and MDMs infected with HIV-1 not treated with estrogen or progesterone samples.
Paper: Modulation of HIV replication in monocyte derived macrophages (MDM) by steroid hormones. Krishnakumar Devadas, et al. PLoS One. 2018;13(1):e0191916. PMC5786332, Fig 6
Pathway figure: HIV replication in monocyte derived macrophages (MDM) by steroid hormones
